RHEA:29263: L-leucine(in) + Na(+)(in) = L-leucine(out) + Na(+)(out)

Participants:
- L-leucine [L-leucine zwitterion] (inside): CHEBI:57427; formula C6H13NO2, charge 0; SMILES CC(C)C[C@H]([NH3+])C(=O)[O-]
- Na(+) [sodium(1+)] (inside): CHEBI:29101; formula Na, charge 1; SMILES [Na+]
- L-leucine [L-leucine zwitterion] (outside): CHEBI:57427; formula C6H13NO2, charge 0; SMILES CC(C)C[C@H]([NH3+])C(=O)[O-]
- Na(+) [sodium(1+)] (outside): CHEBI:29101; formula Na, charge 1; SMILES [Na+]
Reaction SMILES (left to right): CC(C)C[C@H]([NH3+])C(=O)[O-].[Na+]>>CC(C)C[C@H]([NH3+])C(=O)[O-].[Na+]
Status: approved, transport across a membrane, chemically balanced.
Cross-references: Reactome R-HSA-352059.3; Reactome R-HSA-352108.3; Reactome R-HSA-375473.3; EcoCyc TRANS-RXN-126B; MetaCyc TRANS-RXN-126B

Enzymes curated in Swiss-Prot (21 proteins, 9 organisms):
- Homo sapiens (Human): SLC6A19, Sodium-dependent neutral amino acid transporter B(0)AT1 (Q695T7; experimental; PMID:15286787, PMID:15286788); SLC38A2, Sodium-coupled neutral amino acid symporter 2 (Q96QD8; physiological direction right-to-left; by similarity); SLC6A17, Sodium-dependent neutral amino acid transporter SLC6A17 (Q9H1V8; by similarity); SLC6A15, Sodium-dependent neutral amino acid transporter B(0)AT2 (Q9H2J7; experimental; PMID:16226721)
- Mus musculus (Mouse): Slc6a15, Sodium-dependent neutral amino acid transporter B(0)AT2 (Q8BG16; experimental; PMID:16185194); Slc6a17, Sodium-dependent neutral amino acid transporter SLC6A17 (Q8BJI1; by similarity); Slc38a2, Sodium-coupled neutral amino acid symporter 2 (Q8CFE6; physiological direction right-to-left; by similarity); Slc6a19, Sodium-dependent neutral amino acid transporter B(0)AT1 (Q9D687; experimental; PMID:15044460)
- Rattus norvegicus (Rat): Slc6a17, Sodium-dependent neutral amino acid transporter SLC6A17 (P31662; curator inference; PMID:18768736, PMID:19147495); Slc6a15, Sodium-dependent neutral amino acid transporter B(0)AT2 (Q08469; by similarity); Slc6a19, Sodium-dependent neutral amino acid transporter B(0)AT1 (Q2A865; by similarity); Slc38a2, Sodium-coupled neutral amino acid symporter 2 (Q9JHE5; physiological direction right-to-left; experimental; PMID:10747860)
- Bos taurus (Bovine): SLC38A2, Sodium-coupled neutral amino acid symporter 2 (A2VE31; physiological direction right-to-left; by similarity); SLC6A17, Sodium-dependent neutral amino acid transporter SLC6A17 (Q28001; by similarity); SLC6A15, Sodium-dependent neutral amino acid transporter B(0)AT2 (Q9XS59; by similarity)
- Danio rerio (Zebrafish) (Brachydanio rerio): slc38a2, Sodium-coupled neutral amino acid symporter 2 (Q5SPB1; physiological direction right-to-left; by similarity)
- Gallus gallus (Chicken): SLC38A2, Sodium-coupled neutral amino acid symporter 2 (Q5F468; physiological direction right-to-left; by similarity)
- Pan paniscus (Pygmy chimpanzee) (Bonobo): SLC38A2, Sodium-coupled neutral amino acid symporter 2 (A1YG32; physiological direction right-to-left; by similarity)
- Pongo abelii (Sumatran orangutan) (Pongo pygmaeus abelii): SLC6A19, Sodium-dependent neutral amino acid transporter B(0)AT1 (Q5R6J1; by similarity); SLC6A15, Sodium-dependent neutral amino acid transporter B(0)AT2 (Q5R9C2; by similarity)
- Xenopus tropicalis (Western clawed frog) (Silurana tropicalis): slc38a2, Sodium-coupled neutral amino acid symporter 2 (Q5XH90; physiological direction right-to-left; by similarity)

Literature: PMID:16226721, PMID:16185194, PMID:15286787
